Ccl27a (MGI:MGI:1343459)
Organism: Mus musculus
Type: Gene Ontology causal activity model

Annotated activities:
- Ccl27a has cytokine activity [direct assay: PMID 10725696]
- Ccl27a acts causally upstream of or within regulation of actin cytoskeleton organization [direct assay: PMID 12133963]
- PR:000037167 acts causally upstream of or within positive regulation of mononuclear cell migration [direct assay: PMID 10559234]
- Ccl27a acts causally upstream of or within positive regulation of T cell chemotaxis [direct assay: PMID 10588729]
- Ccl27a has protein binding; input Ccr10 [physical interaction: PMID 10725696]
Other statements:
- Ccl27a (located in extracellular region) [direct assay: PMID 10588729]
- Ccl27a (located in nucleus) [direct assay: PMID 10559234]
- PR:000037167 (located in extracellular region) [direct assay: PMID 10559234]
- PR:000037167 (located in not nucleus) [direct assay: PMID 10559234]